Reaction catalysed:
- indole-3-pyruvate + S-adenosyl-L-methionine = (R)-3-(indol-3-yl)-2-oxobutanoate + S-adenosyl-L-homocysteine + H(+)
Rhea reactions: indole-3-pyruvate + S-adenosyl-L-methionine = (R)-3-(indol-3-yl)-2-oxobutanoate + S-adenosyl-L-homocysteine + H(+) (RHEA:12112)

Swiss-Prot proteins (1 in 1 organisms):
- Streptomyces griseus: ind1 (A0A0D4BS77)

This is EC 2.1.1.47, indolepyruvate C-methyltransferase.
Other names: indolepyruvate 3-methyltransferase; indolepyruvate methyltransferase; indolepyruvic acid methyltransferase
Class: Transferases (EC 2.-.-.-) > Transferring one-carbon groups (EC 2.1.-.-) > Methyltransferases (EC 2.1.1.-)
Comments:
- The enzyme, characterized from the bacterium Streptomyces griseus, is involved in the biosynthesis of the antibacterial drug indolmycin.
